TSC1 mutation
KEGG variant 7248v2, Homo sapiens
Type: Loss of function
Gene: TSC1  TSC complex subunit 1

Variations
* mutation Q145*; ClinVar: 49041

Networks
* mTOR signaling (nt06522)

Diseases
* Renal angiomyolipoma (H01691)
* Subependymal giant cell astrocytoma (H01692)

References
* Jiangyi W et al. Germline mutation of TSC1 or TSC2 gene in Chinese patients with bilateral renal angiomyolipomas and mutation spectrum of Chinese TSC patients. Aging (Albany NY) 12:756-766 (2020) doi:10.18632/aging.102654
* Fohlen M et al. Identification of TSC1 or TSC2 mutation limited to the tumor in three cases of solitary subependymal giant cell astrocytoma using next-generation sequencing  technology. Childs Nerv Syst 36:961-965 (2020) doi:10.1007/s00381-020-04551-4
